3-deoxy-D-manno-octulosonate biosynthesis in Escherichia coli (strain ATCC 8739 / DSM 1576 / NBRC 3972 / NCIMB 8545 / WDCM 00012 / Crooks)

Class: Carbohydrate biosynthesis

Sub-pathway: 3-deoxy-D-manno-octulosonate from D-ribulose 5-phosphate
Step 2 of 3: 2-dehydro-3-deoxyphosphooctonate aldolase, gene kdsA (EcolC_2411), UniProt B1ITN8, EC 2.5.1.55
  D-arabinose 5-phosphate + phosphoenolpyruvate + H2O = 3-deoxy-alpha-D-manno-2-octulosonate-8-phosphate + phosphate [RHEA:14053]
  Location: Cytoplasm
  Evidence for the pathway: by sequence model
